Text mining of the figure suggests these Mus musculus genes: gs, Gs, Gls

Caption: Metabolic fates of glutamine within the tumor cell. The amide nitrogen of glutamine can be utilized by enzymes in pyrimidine and purine nucleotide synthesis. Additionally, glutamine itself is utilized by glutamine-fructose amidotransferase 1/2 (GFAT1/2) to begin the hexosamine biosynthesis pathway (HBP). Glutamine-derived glutamate is utilized in the synthesis of glutathione (GSH) by the subsequent activities of GCL (glutamine-cysteine ligase) and GS (glutathione synthetase). Glutamine is converted to glutamate by the action of glutaminase (GLS) and can be used in the synthesis of alanine or converted to α-KG (alpha-ketoglutarate). Glutamate-derived α-KG can be used as a direct substate for epigenetic modifcation by histone demethylases, as anaplerotic replenishment of the tricarboxylic acid cycle (TCA cycle) intermediates depleted by other biosynthetic reactions, or used for fatty acid synthesis via conversion to citrate in the process of reductive carboxylation (dashed arrows). Oxaloacetate (OAA) can additionally be used to synthesise aspartate and asparagine. Glucose-derived pyruvate (Pyr) and acetyl-CoA (Ac-CoA) continue to contribute to the TCA cycle under these anaplerotic conditions.
Paper: Differential glutamine metabolism in the tumor microenvironment – studies in diversity and heterogeneity: A mini-review. Michael D. Claiborne, et al. Front Oncol. 2022;12:1011191. PMC9531032, F1
Pathway figure: Differential glutamine metabolism in the tumor microenvironment – studies in diversity and heterogeneity: A mini-review
